# CC2D1A
Type: protein
Organism: Homo sapiens
Identifier: Q6P1N0
Protein name: Coiled-coil and C2 domain-containing protein 1A

Targets:
1. CC2D1A up-regulates the activity of RAD21 by binding. PMID 20171170
2. CC2D1A represses the expression of HTR1A by transcriptional regulation. PMID 20171170